MalR regulon
Streptococcus agalactiae 2603V/R, RegPrecise 3

Biological process: Maltose utilization; Maltodextrin utilization
Effector: Maltose
Regulator family: LacI
Regulator locus tag: SAG1440
Regulog: MalR - Streptococcaceae
Regulator type: Transcription factor
Regulation mode: repressor
Size: 10 genes in 6 operons
Method: comparative genomics reconstruction; positions are relative to the first gene's start codon

Regulated operons:
- dexB. Site: TTACGCAAACGCTTGCACTA at -75 (score 5.9). Genes: dexB (SAG1924): Glucan 1,6-alpha-glucosidase (EC 3.2.1.70).
- ptsG-rgfB. Site: TAACGCAAACGCTTGCACTA at -45 (score 5.9). Genes: ptsG (SAG1959): PTS system glucose-specific EIICBA component (EC 2.7.1.69); rgfB (SAG1958): Exodeoxyribonuclease III (EC 3.1.11.2).
- malR. Site: TTATGCAACCGTTTGCAAAA at -215 (score 6). Genes: malR (SAG1440): Maltose utilization transcriptional regulator MalR, LacI family.
- pulA. Site: TGTTGCAAGCGCTTGCGTAA at -67 (score 5.5). Genes: pulA (SAG1216): Pullulanase (EC 3.2.1.41).
- malE-malF-malG. Site: TTTTGCAAACGGTTGCATAA at -60 (score 6.1). Genes: malE (SAG1441): Maltose/maltodextrin ABC transporter, substrate-binding protein; malF (SAG1442): Maltose/maltodextrin ABC transporter, permease protein 1; malG (SAG1443): Maltose/maltodextrin ABC transporter, permease protein 2.
- malM-malP. Site: TTATGCAATCGCTTGCGTTA at -61 (score 5.8). Genes: malM (SAG1439): 4-alpha-glucanotransferase (amylomaltase) (EC 2.4.1.25); malP (SAG1438): Maltodextrin phosphorylase (EC 2.4.1.1).
